U 0126 (part 7 of 7)
Homo sapiens, Comparative Toxicogenomics Database, MeSH C113580

- [U 0126 affects cholesterol metabolic process] which results in decreased abundance of Cholesterol, in Breast, Cell Line, Tumor (PMID 33393692)
- U 0126 inhibits the reaction [honokiol results in decreased endoplasmic reticulum organization], in Granulocyte Precursor Cells, Cell Line, Tumor, Endoplasmic Reticulum (PMID 33550458)
- U 0126 inhibits the reaction [Dibutyl Phthalate results in increased endothelial tube formation], in Endothelial Cells, Cell Line (PMID 36089060)
- U 0126 inhibits the reaction [2,4-Dinitrophenol results in increased entry of bacterium into host cell], in Colon, Epithelial Cells, Cell Line, Tumor (PMID 28450277)
- U 0126 inhibits the reaction [GPX4 protein affects ferroptosis], in Kidney, Cell Line, Tumor (PMID 24439385)
- U 0126 affects the reaction [ARL6IP5 protein affects the reaction [Paraquat affects glutathione biosynthetic process]], in Neurons, Cell Line, Tumor (PMID 28428137)
- U 0126 inhibits the reaction [Fenretinide affects glutathione metabolic process], in Retina, Cell Line, Tumor (PMID 25246272)
- U 0126 inhibits the reaction [[Fenretinide affects glutathione metabolic process] which results in decreased abundance of Glutathione], in Retina, Cell Line, Tumor (PMID 25246272)
- U 0126 affects the reaction [ARL6IP5 protein affects the reaction [Paraquat affects glutathione peroxidase activity]], in Neurons, Cell Line, Tumor (PMID 28428137)
- U 0126 inhibits the reaction [O(2)-(2,4-dinitrophenyl) 1-((4-ethoxycarbonyl)piperazin-1-yl)diazen-1-ium-1,2-diolate results in increased JUN kinase activity], in Liver, Cell Line, Tumor (PMID 14566972)
- U 0126 inhibits the reaction [Particulate Matter results in increased leukocyte adhesion to vascular endothelial cell], in Human Umbilical Vein Endothelial Cells, Cell Line (PMID 25876056)
- U 0126 results in decreased leukocyte mediated cytotoxicity, in T-Lymphocytes (PMID 19888466)
- U 0126 inhibits the reaction [4-vinyl-2,6-dimethoxyphenol results in increased lipid oxidation], in HeLa Cells (PMID 30653946)
- U 0126 inhibits the reaction [[4-vinyl-2,6-dimethoxyphenol results in increased lipid oxidation] which results in increased abundance of Malondialdehyde], in HeLa Cells (PMID 30653946)
- U 0126 inhibits the reaction [N-(oxo-5,6-dihydrophenanthridin-2-yl)-N,N-dimethylacetamide hydrochloride inhibits the reaction [Methylnitronitrosoguanidine results in decreased maintenance of protein location in mitochondrion]], in HeLa Cells (PMID 17828454)
- U 0126 inhibits the reaction [N-(oxo-5,6-dihydrophenanthridin-2-yl)-N,N-dimethylacetamide hydrochloride inhibits the reaction [[Methylnitronitrosoguanidine results in decreased maintenance of protein location in mitochondrion] which affects the localization of AIFM1 protein]], in HeLa Cells (PMID 17828454)
- U 0126 inhibits the reaction [arachidonyl dopamine results in decreased matrix metallopeptidase secretion], in Breast, Cell Line, Tumor (PMID 33393692)
- U 0126 inhibits the reaction [[arachidonyl dopamine results in decreased matrix metallopeptidase secretion] which results in decreased metallopeptidase activity], in Breast, Cell Line, Tumor (PMID 33393692)
- U 0126 inhibits the reaction [arachidonyl dopamine results in decreased metallopeptidase activity], in Breast, Cell Line, Tumor (PMID 33393692)
- U 0126 affects the reaction [[bisphenol A affects mitotic cell cycle process] which results in increased mitotic S phase], in Ovary, Epithelial Cells, Cell Line (PMID 35429799)
- U 0126 inhibits the reaction [Aristolochic Acids results in increased mitotic G2 DNA damage checkpoint signaling], in Kidney Tubules, Epithelial Cells, Cell Line (PMID 24792323)
- U 0126 results in decreased natural killer cell mediated cytotoxicity directed against tumor cell target, in K562 Cells (PMID 18989867)
- U 0126 inhibits the reaction [Dieldrin results in increased ncRNA transcription], in Jurkat Cells (PMID 31068361)
- U 0126 promotes the reaction [dehydrocrenatidine results in increased negative regulation of cell migration], in Head, Epithelial Cells, Cell Line, Tumor (PMID 34076342)
- enzacamene inhibits the reaction [U 0126 results in increased negative regulation of cell population proliferation], in Trophoblasts, Cell Line, Transformed (PMID 30597193)
- U 0126 inhibits the reaction [4-vinyl-2,6-dimethoxyphenol results in increased negative regulation of cell population proliferation], in HeLa Cells (PMID 30653946)
- U 0126 inhibits the reaction [Adenosine Diphosphate inhibits the reaction [Cesium-137 results in increased negative regulation of cell population proliferation]], in Bronchi, Epithelial Cells, Cell Line, Transformed (PMID 32941855)
- U 0126 inhibits the reaction [Adenosine Triphosphate inhibits the reaction [Cesium-137 results in increased negative regulation of cell population proliferation]], in Bronchi, Epithelial Cells, Cell Line, Transformed (PMID 32941855)
- U 0126 inhibits the reaction [avobenzone results in increased negative regulation of cell population proliferation], in Trophoblasts, Cell Line, Transformed (PMID 29981360)
- U 0126 inhibits the reaction [N-acetylsphingosine results in increased negative regulation of cell population proliferation], in Neural Stem Cells, Cell Line, Tumor (PMID 24420784)
- U 0126 inhibits the reaction [nimbolide results in increased negative regulation of cell population proliferation], in Hepatocytes, Cell Line, Tumor (PMID 29962003)
- U 0126 promotes the reaction [butylparaben results in increased negative regulation of cell population proliferation], in Trophoblasts, Cell Line (PMID 29319206)
- U 0126 promotes the reaction [enzacamene results in increased negative regulation of cell population proliferation], in Trophoblasts, Cell Line, Transformed (PMID 30597193)
- U 0126 results in increased negative regulation of cell population proliferation, in Trophoblasts, Cell Line, Transformed (PMID 30597193)
- U 0126 results in increased negative regulation of collagen biosynthetic process, in Fetus, Lung, Fibroblasts, Cell Line (PMID 28987794)
- U 0126 results in increased negative regulation of ERK1 and ERK2 cascade, in HeLa Cells (PMID 30911355)
- U 0126 inhibits the reaction [bisphenol A results in increased negative regulation of estradiol secretion], in Chorion, Cell Line, Tumor (PMID 29228121)
- U 0126 affects negative regulation of interleukin-6 production, in Coronary Vessels, Myocytes, Smooth Muscle, Cells, Cultured (PMID 23661232)
- U 0126 affects negative regulation of interleukin-8 production, in Coronary Vessels, Myocytes, Smooth Muscle, Cells, Cultured (PMID 23661232)
- U 0126 affects the reaction [TP53 protein affects the reaction [Acrolein results in increased negative regulation of mitotic cell cycle]], in HCT116 Cells (PMID 29964147)
- U 0126 results in increased negative regulation of mitotic cell cycle, in Hep G2 Cells (PMID 25748550)
- U 0126 affects negative regulation of neurogenesis, in Embryonic Structures, Neural Stem Cells, Cell Line (PMID 23219847)
- U 0126 inhibits the reaction [sodium arsenite affects negative regulation of neurogenesis], in Embryonic Structures, Neural Stem Cells, Cell Line (PMID 23219847)
- U 0126 results in increased negative regulation of organelle assembly, in Caco-2 Cells, Lysosomes (PMID 34580807)
- U 0126 results in increased negative regulation of p38MAPK cascade, in Bile Ducts, Intrahepatic, Cell Line, Tumor (PMID 29890199)
- U 0126 inhibits the reaction [bisphenol A results in increased negative regulation of progesterone secretion], in Chorion, Cell Line, Tumor (PMID 29228121)
- U 0126 inhibits the reaction [Bongkrekic Acid results in increased neutrophil extracellular trap], in Neutrophils (PMID 39730015)
- U 0126 inhibits the reaction [[Oxygen deficiency affects nitric oxide metabolic process] which results in increased abundance of Nitric Oxide], in Human Umbilical Vein Endothelial Cells (PMID 26906511)
- U 0126 inhibits the reaction [polydatin inhibits the reaction [Dopamine results in increased peptidase activity]], in Neurons, Cell Line, Tumor (PMID 28980048)
- [2-(4-morpholinyl)-8-phenyl-4H-1-benzopyran-4-one co-treated with U 0126 co-treated with pyrazolanthrone] inhibits the reaction [xanthohumol results in increased positive regulation of apoptotic process], in Cell Line, Tumor, Nasopharynx (PMID 35229981)
- nimbolide promotes the reaction [U 0126 results in increased positive regulation of apoptotic process], in Nasopharynx, Epithelial Cells, Cell Line, Tumor (PMID 28383207)
- U 0126 inhibits the reaction [2-aminodiphenyl results in increased positive regulation of apoptotic process], in Hep G2 Cells (PMID 23836369)
- U 0126 inhibits the reaction [nimbolide results in increased positive regulation of apoptotic process], in Hepatocytes, Cell Line, Tumor (PMID 29962003)
- U 0126 inhibits the reaction [trimethyltin chloride affects positive regulation of apoptotic process], in Cell Line, Tumor (PMID 23423712)
- U 0126 promotes the reaction [bromopyruvate results in increased positive regulation of apoptotic process], in HL-60 Cells (PMID 24307199)
- U 0126 promotes the reaction [butylparaben results in increased positive regulation of apoptotic process], in Trophoblasts, Cell Line (PMID 29319206)
- U 0126 promotes the reaction [Deoxyglucose results in increased positive regulation of apoptotic process], in Cell Line, Tumor (PMID 23041229)
- U 0126 promotes the reaction [Glucose results in increased positive regulation of apoptotic process], in Human Umbilical Vein Endothelial Cells (PMID 25373458)
- U 0126 promotes the reaction [nimbolide results in increased positive regulation of apoptotic process], in Nasopharynx, Epithelial Cells, Cell Line, Tumor (PMID 28383207)
- U 0126 results in increased positive regulation of apoptotic process, in Nasopharynx, Epithelial Cells, Cell Line, Tumor (PMID 28383207)
- U 0126 inhibits the reaction [Cadmium Chloride results in increased positive regulation of autophagosome assembly], in Caco-2 Cells, Autophagosomes (PMID 34580807)
- U 0126 inhibits the reaction [Chlorogenic Acid inhibits the reaction [Acetaminophen results in increased positive regulation of cell death]], in Liver, Hepatocytes, Cell Line (PMID 29136249)
- U 0126 inhibits the reaction [[Chlorpyrifos results in increased abundance of Reactive Oxygen Species] which affects positive regulation of cell death], in Cell Line, Tumor (PMID 23416140)
- U 0126 inhibits the reaction [Fenretinide results in increased positive regulation of cell death], in Retina, Cell Line, Tumor (PMID 25246272)
- U 0126 inhibits the reaction [Tetradecanoylphorbol Acetate results in increased positive regulation of cell death], in Lung, Epithelial Cells, Cell Line, Tumor (PMID 25463304)
- U 0126 inhibits the reaction [[TNF protein co-treated with trovafloxacin] results in increased positive regulation of cell death], in Hep G2 Cells (PMID 25748550)
- U 0126 promotes the reaction [Etoposide results in increased positive regulation of cell death], in Lung, Cell Line, Tumor (PMID 26046675)
- diallyl trisulfide promotes the reaction [U 0126 results in decreased positive regulation of cell migration], in Mammary Glands, Human, Cell Line, Tumor (PMID 25927362)
- U 0126 inhibits the reaction [bisphenol A results in increased positive regulation of cell migration], in Endometrium, Epithelial Cells, Cell Line, Tumor (PMID 26546977)
- U 0126 inhibits the reaction [EGF protein results in increased positive regulation of cell migration], in Pancreas, Cell Line, Tumor (PMID 26109002)
- U 0126 promotes the reaction [diallyl trisulfide results in decreased positive regulation of cell migration], in Mammary Glands, Human, Cell Line, Tumor (PMID 25927362)
- U 0126 results in decreased positive regulation of cell migration, in Mammary Glands, Human, Cell Line, Tumor (PMID 25927362)
- U 0126 inhibits the reaction [4,4'-bisphenol F results in increased positive regulation of cell population proliferation], in MCF-7 Cells (PMID 30195206)
- U 0126 inhibits the reaction [bis(4-oxyphenyl)sulfide results in increased positive regulation of cell population proliferation], in MCF-7 Cells (PMID 27880919)
- U 0126 inhibits the reaction [bisphenol A results in increased positive regulation of cell population proliferation], in Endometrium, Cell Line, Tumor (PMID 30022450)
- U 0126 inhibits the reaction [bisphenol A results in increased positive regulation of cell population proliferation], in Embryo, Mammalian, Placenta, Chorionic Villi, Cell Line, Transformed (PMID 34270681)
- U 0126 inhibits the reaction [bisphenol S results in increased positive regulation of cell population proliferation], in Embryo, Mammalian, Placenta, Chorionic Villi, Cell Line, Transformed (PMID 34270681)
- U 0126 inhibits the reaction [Excitatory Amino Acid Agonists results in increased positive regulation of cell population proliferation], in Fetus, Lung, Fibroblasts, Cell Line (PMID 28987794)
- U 0126 inhibits the reaction [Quinpirole results in decreased positive regulation of cell population proliferation], in Lung, Cell Line, Tumor, Neoplastic Stem Cells (PMID 27920206)
- U 0126 promotes the reaction [Etoposide results in decreased positive regulation of cell population proliferation], in Lung, Cell Line, Tumor (PMID 26046675)
- U 0126 promotes the reaction [Glucose results in decreased positive regulation of cell population proliferation], in Human Umbilical Vein Endothelial Cells (PMID 25373458)
- U 0126 inhibits the reaction [Excitatory Amino Acid Agonists results in increased positive regulation of collagen biosynthetic process], in Fetus, Lung, Fibroblasts, Cell Line (PMID 28987794)
- U 0126 inhibits the reaction [Aristolochic Acids results in increased positive regulation of cysteine-type endopeptidase activity involved in execution phase of apoptosis], in Kidney Tubules, Epithelial Cells, Cell Line (PMID 24792323)
- U 0126 inhibits the reaction [Adenosine Diphosphate results in increased positive regulation of double-strand break repair], in Bronchi, Epithelial Cells, Cell Line, Transformed, Chromosomes (PMID 32941855)
- U 0126 inhibits the reaction [[Adenosine Diphosphate results in increased positive regulation of double-strand break repair] inhibits the reaction [Cesium-137 results in increased expression of and affects the localization of H2AX protein modified form]], in Bronchi, Epithelial Cells, Cell Line, Transformed, Chromosomes (PMID 32941855)
- U 0126 inhibits the reaction [[Adenosine Diphosphate results in increased positive regulation of double-strand break repair] inhibits the reaction [Cesium-137 results in increased expression of and affects the localization of TP53BP1 protein]], in Bronchi, Epithelial Cells, Cell Line, Transformed, Chromosomes (PMID 32941855)
- U 0126 inhibits the reaction [Adenosine Triphosphate results in increased positive regulation of double-strand break repair], in Bronchi, Epithelial Cells, Cell Line, Transformed, Chromosomes (PMID 32941855)
- U 0126 inhibits the reaction [[Adenosine Triphosphate results in increased positive regulation of double-strand break repair] inhibits the reaction [Cesium-137 results in increased expression of and affects the localization of H2AX protein modified form]], in Bronchi, Epithelial Cells, Cell Line, Transformed, Chromosomes (PMID 32941855)
- U 0126 inhibits the reaction [[Adenosine Triphosphate results in increased positive regulation of double-strand break repair] inhibits the reaction [Cesium-137 results in increased expression of and affects the localization of TP53BP1 protein]], in Bronchi, Epithelial Cells, Cell Line, Transformed, Chromosomes (PMID 32941855)
- U 0126 inhibits the reaction [[PDGFB protein binds to PDGFB protein] which affects positive regulation of epithelial cell migration], in Retina, Epithelial Cells, Cell Line (PMID 23457620)
- U 0126 inhibits the reaction [[2,4-Dinitrophenol results in increased response to symbiotic bacterium] which results in increased positive regulation of ERK1 and ERK2 cascade], in Colon, Epithelial Cells, Cell Line, Tumor (PMID 28450277)
- U 0126 inhibits the reaction [EGF protein results in increased positive regulation of ERK1 and ERK2 cascade], in Mammary Glands, Human, Cell Line, Tumor (PMID 27634460)
- U 0126 inhibits the reaction [Plant Extracts affects positive regulation of ERK1 and ERK2 cascade], in Hep G2 Cells (PMID 24646717)
- U 0126 inhibits the reaction [platycodin D results in increased positive regulation of ERK1 and ERK2 cascade], in Hep G2 Cells (PMID 25592318)
- U 0126 inhibits the reaction [trovafloxacin results in increased positive regulation of ERK1 and ERK2 cascade], in Hep G2 Cells (PMID 25748550)
- U 0126 results in increased positive regulation of estradiol secretion, in Chorion, Cell Line, Tumor (PMID 29228121)
- U 0126 inhibits the reaction [AGT protein modified form results in increased positive regulation of heterotypic cell-cell adhesion], in THP-1 Cells (PMID 30354818)
- U 0126 inhibits the reaction [THPO protein results in increased positive regulation of megakaryocyte differentiation], in Hematopoietic Stem Cells, Cells, Cultured (PMID 20523355)
- U 0126 promotes the reaction [butylparaben results in increased positive regulation of mitochondrial depolarization], in Trophoblasts, Cell Line (PMID 29319206)
- U 0126 inhibits the reaction [4-vinyl-2,6-dimethoxyphenol results in decreased positive regulation of mitochondrial membrane potential], in HeLa Cells (PMID 30653946)
- U 0126 inhibits the reaction [puag-haad inhibits the reaction [tert-Butylhydroperoxide results in decreased positive regulation of mitochondrial membrane potential]], in Hep G2 Cells (PMID 26102008)
- U 0126 inhibits the reaction [N-(oxo-5,6-dihydrophenanthridin-2-yl)-N,N-dimethylacetamide hydrochloride inhibits the reaction [Methylnitronitrosoguanidine results in increased positive regulation of NAD+ ADP-ribosyltransferase activity]], in HeLa Cells (PMID 17828454)
- U 0126 inhibits the reaction [Cadmium results in increased positive regulation of necrotic cell death], in Cell Line, Tumor (PMID 24824807)
- U 0126 promotes the reaction [bromopyruvate results in increased positive regulation of necrotic cell death], in HL-60 Cells (PMID 24307199)
- U 0126 inhibits the reaction [Cadmium results in increased positive regulation of neuron death], in Cell Line, Tumor (PMID 24824807)
- U 0126 inhibits the reaction [J2326 compound results in increased positive regulation of neuron projection development], in Cell Line, Tumor, Neurites (PMID 25596491)
- U 0126 affects positive regulation of NIK/NF-kappaB signaling, in Cell Line, Tumor (PMID 23423712)
- U 0126 inhibits the reaction [Cadmium Chloride results in increased positive regulation of organelle assembly], in Caco-2 Cells, Lysosomes (PMID 34580807)
- U 0126 inhibits the reaction [Glucose deficiency results in increased positive regulation of organelle assembly], in Caco-2 Cells, Lysosomes (PMID 34580807)
- U 0126 inhibits the reaction [4-vinyl-2,6-dimethoxyphenol results in increased positive regulation of p38MAPK cascade], in HeLa Cells (PMID 30653946)
- U 0126 inhibits the reaction [2,4-Dinitrophenol results in increased positive regulation of phagocytosis], in Colon, Epithelial Cells, Cell Line, Tumor (PMID 28450277)
- U 0126 results in increased positive regulation of progesterone secretion, in Chorion, Cell Line, Tumor (PMID 29228121)
- U 0126 inhibits the reaction [camphorquinone results in increased positive regulation of prostaglandin secretion], in Dental Pulp (PMID 26658076)
- U 0126 inhibits the reaction [2-chloroethyl ethyl sulfide results in increased positive regulation of reactive oxygen species biosynthetic process], in Keratinocytes, Cell Line, Mitochondria (PMID 32142722)
- U 0126 inhibits the reaction [4,4'-bisphenol F results in increased positive regulation of reactive oxygen species biosynthetic process], in MCF-7 Cells (PMID 30195206)
- U 0126 inhibits the reaction [Dimethylformamide results in increased positive regulation of reactive oxygen species biosynthetic process], in Liver, Cell Line (PMID 31875996)
- U 0126 inhibits the reaction [N-(oxo-5,6-dihydrophenanthridin-2-yl)-N,N-dimethylacetamide hydrochloride inhibits the reaction [Methylnitronitrosoguanidine results in increased positive regulation of release of cytochrome c from mitochondria]], in HeLa Cells (PMID 17828454)
- U 0126 inhibits the reaction [[[Iron-Dextran Complex results in increased abundance of Iron] which affects protein import into nucleus] which results in increased import of RELA protein], in Retinal Pigment Epithelium, Cell Line (PMID 33285147)
- U 0126 inhibits the reaction [morusin results in increased protein lipidation], in A549 Cells (PMID 33035517)
- U 0126 inhibits the reaction [morusin results in increased protein lipidation], in Lung, Cell Line, Tumor (PMID 33035517)
- 3-methyladenine inhibits the reaction [U 0126 results in increased protein lipidation involved in autophagosome assembly], in Caco-2 Cells (PMID 34580807)
- bafilomycin A1 inhibits the reaction [U 0126 results in increased protein lipidation involved in autophagosome assembly], in Caco-2 Cells (PMID 34580807)
- U 0126 inhibits the reaction [bafilomycin A results in increased protein lipidation involved in autophagosome assembly], in Caco-2 Cells, Autophagosomes (PMID 34580807)
- U 0126 inhibits the reaction [Glucose deficiency results in increased protein lipidation involved in autophagosome assembly], in Caco-2 Cells (PMID 34580807)
- U 0126 promotes the reaction [Cadmium Chloride results in increased protein lipidation involved in autophagosome assembly], in Caco-2 Cells (PMID 34580807)
- U 0126 results in increased protein lipidation involved in autophagosome assembly, in Caco-2 Cells (PMID 34580807)
- U 0126 inhibits the reaction [N-(oxo-5,6-dihydrophenanthridin-2-yl)-N,N-dimethylacetamide hydrochloride inhibits the reaction [Methylnitronitrosoguanidine results in increased protein localization to mitochondrion]], in HeLa Cells (PMID 17828454)
- U 0126 inhibits the reaction [N-(oxo-5,6-dihydrophenanthridin-2-yl)-N,N-dimethylacetamide hydrochloride inhibits the reaction [[Methylnitronitrosoguanidine results in increased protein localization to mitochondrion] which affects the localization of BAX protein]], in HeLa Cells (PMID 17828454)
- U 0126 inhibits the reaction [bisphenol AF results in increased reactive oxygen species biosynthetic process], in MCF-7 Cells, Intracellular Space (PMID 30590302)
- U 0126 inhibits the reaction [tremortin results in increased reactive oxygen species biosynthetic process], in Neutrophils (PMID 29037868)
- U 0126 inhibits the reaction [[Oxygen deficiency affects reactive oxygen species metabolic process] which results in increased abundance of Reactive Oxygen Species], in Human Umbilical Vein Endothelial Cells, Intracellular Space (PMID 26906511)
- U 0126 inhibits the reaction [tetrachlorodian affects regulation of cell population proliferation], in MCF-7 Cells (PMID 33582643)
- U 0126 inhibits the reaction [tetrachlorodian affects regulation of cell population proliferation], in Breast (PMID 33582643)
- U 0126 results in decreased regulation of chemokine (C-X-C motif) ligand 2 production, in Coronary Vessels, Myocytes, Smooth Muscle, Cells, Cultured (PMID 23661232)
- U 0126 inhibits the reaction [thymoquinone affects regulation of ERK1 and ERK2 cascade], in Keratinocytes, Cell Line (PMID 24355171)
- U 0126 affects regulation of JNK cascade, in Cell Line, Tumor (PMID 23423712)
- U 0126 affects regulation of nucleus size, in Skin, Cell Line, Tumor (PMID 26828592)
- U 0126 results in decreased regulation of p38MAPK cascade, in Cell Line, Tumor (PMID 23423712)
- U 0126 inhibits the reaction [Chlorpyrifos affects regulation of reactive oxygen species metabolic process], in Cell Line, Tumor (PMID 23416140)
- U 0126 promotes the reaction [Emodin results in increased release of cytochrome c from mitochondria], in Hep G2 Cells (PMID 27032576)
- U 0126 results in decreased response to antineoplastic agent, in Hepatocytes, Cell Line, Tumor, Heterografts (PMID 34173702)
- [U 0126 results in decreased response to antineoplastic agent] which results in decreased susceptibility to thymoquinone, in Hepatocytes, Cell Line, Tumor, Heterografts (PMID 34173702)
- U 0126 results in increased response to antineoplastic agent, in Head, Epithelial Cells, Cell Line, Tumor (PMID 34076342)
- [U 0126 results in increased response to antineoplastic agent] which results in increased susceptibility to dehydrocrenatidine, in Head, Epithelial Cells, Cell Line, Tumor (PMID 34076342)
- U 0126 inhibits the reaction [N-Methylaspartate results in decreased tight junction organization], in Cerebrum, Microvessels, Endothelial Cells, Cell Line, Transformed (PMID 35257817)
- U 0126 inhibits the reaction [Benzo(a)pyrene results in decreased trophoblast cell migration], in Placenta, Cell Line, Transformed (PMID 26359795)
- U 0126 inhibits the reaction [indeno(1,2,3-cd)pyrene results in increased tryptophan catabolic process to kynurenine], in Cell Line, Tumor, Precursor Cells, B-Lymphoid (PMID 35687267)
- nonachlor inhibits the reaction [U 0126 results in decreased vasculogenesis], in Skin, Cell Line, Tumor (PMID 27616325)
- U 0126 results in decreased vasculogenesis, in Skin, Cell Line, Tumor (PMID 27616325)
- [SB 203580 co-treated with U 0126] promotes the reaction [Plant Extracts results in decreased wound healing, spreading of cells], in Tongue, Cell Line, Tumor (PMID 28181379)
- U 0126 affects the reaction [CXCL8 protein affects the reaction [[sodium arsenite results in increased abundance of Arsenic] which affects wound healing, spreading of cells]], in Urothelium, Epithelial Cells, Cell Line, Transformed (PMID 33396024)
- U 0126 inhibits the reaction [arachidonyl dopamine results in decreased wound healing, spreading of cells], in Breast, Cell Line, Tumor (PMID 33393692)
- U 0126 inhibits the reaction [bisphenol A results in increased wound healing, spreading of cells], in HT29 Cells (PMID 34743013)
- U 0126 inhibits the reaction [Dibutyl Phthalate results in increased wound healing, spreading of cells], in Endothelial Cells, Cell Line (PMID 38944327)
- U 0126 inhibits the reaction [ERBB2 protein promotes the reaction [sodium arsenite results in increased wound healing, spreading of cells]], in Urothelium, Cell Line, Transformed (PMID 32890875)
- U 0126 inhibits the reaction [perfluorooctanoic acid results in increased wound healing, spreading of cells], in Ovary, Cell Line, Tumor (PMID 29753068)
- U 0126 promotes the reaction [Plant Extracts results in decreased wound healing, spreading of cells], in Tongue, Cell Line, Tumor (PMID 28181379)
- U 0126 promotes the reaction [salvianolic acid A results in decreased wound healing, spreading of cells], in Tongue, Cell Line, Tumor (PMID 29385302)
- U 0126 results in decreased wound healing, spreading of cells, in HT29 Cells (PMID 34743013)
